EC 2.1.1.227: 16S rRNA (cytidine1409-2'-O)-methyltransferase (BRENDA)
Reaction: S-adenosyl-L-methionine + cytidine1409 in 16S rRNA = S-adenosyl-L-homocysteine + 2'-O-methylcytidine1409 in 16S rRNA
Class: Transferases > Transferring one-carbon groups > Methyltransferases
Synonyms: 2'-O-methyltransferase, TlyA, TlyAII

Protein in Mycobacterium tuberculosis: studied in [Maus 2005, Johansen 2006]; gene tlyA [Monshupanee 2012]; tlyA (P9WJ63) (gene tlyA) [Monshupanee 2013]; tlyA (P9WJ63) [Freihofer 2016]
Natural substrates and products in Mycobacterium tuberculosis: S-adenosyl-L-methionine + cytidine1409 in 16S rRNA -> S-adenosyl-L-homocysteine + 2'-O-methylcytidine1409 in 16S rRNA [Johansen 2006, Monshupanee 2012, Monshupanee 2013, Freihofer 2016]; the 2'-O-methyltransferase TlyA from Mycobacterium tuberculosis methylates both nucleotide C1409 of 16S rRNA and C1920 of 23S rRNA, EC 2.1.1.226 [Monshupanee 2013]
Substrates and products in Mycobacterium tuberculosis: S-adenosyl-L-methionine + cytidine1409 in 16S rRNA -> S-adenosyl-L-homocysteine + 2'-O-methylcytidine1409 in 16S rRNA (the bifunctional enzyme modifies nucleotide C1409 in helix 44 of 16S rRNA and nucleotide C1920 in helix 69 of 23S rRNA; product: the exact position of the methyl group in the wild-type rRNAs is verified by MALDI quadrupole-TOF tandem MS analysis) [Johansen 2006]; the recombinant enzyme poorly modifies the nucleotide C1409 in vitro in all Escherichia coli ribosomal substrates evaluated: 16S rRNA, 30S ribosomal subunits, and 70S ribosomes [Monshupanee 2013]; the bifunctional enzyme exhibits the activities of EC 2.1.1.226 and EC 2.1.1.227 [Freihofer 2016]
Cofactors in Mycobacterium tuberculosis: S-adenosyl-L-methionine [Monshupanee 2012, Monshupanee 2013, Freihofer 2016]
Metals and ions in Mycobacterium tuberculosis: Mg2+ (required) [Monshupanee 2012]
Function in Mycobacterium tuberculosis: malfunction (disruption of the tlyA ORF can confer capreomycin resistance) [Maus 2005]; malfunction (the bifunctional enzyme modifies nucleotide C1409 in helix 44 of 16S rRNA and nucleotide C1920 in helix 69 of 23S rRNA. Loss of these rRNA methylations confers resistance to capreomycin and viomycin) [Johansen 2006]; evolution (TlyA orthologues occur in diverse bacteria and fall into two distinct groups. One group, termed TlyAI, has shorter N- and C-termini and methylates only C1920. The second group, TlyAII, includes the mycobacterial enzyme, and these longer orthologues methylate at both C1409 and C1920 (c.f. EC 2.1.1.226)) [Monshupanee 2012]; malfunction (inactivation of TlyA and loss of its activity confer resistance to capreomycin and viomycin) [Monshupanee 2012]; the cyclic peptide antibiotics capreomycin and viomycin bind on the ribosomal S70 subunit interface close to nucleotides C1409 in 16S rRNA and C1920 in 23S rRNA [Monshupanee 2012]; physiological function (bacterial 2'-O-methyltransferase TlyA methylates either both nucleotide C1409 of 16S rRNA and C1920 of 23S rRNA. Both ribosomal methylations increase bacterial susceptibility to ribosome targeting antibiotics capreomycin and viomycin. The enzyme also function as a hemolysin, but increased bacterial hemolytic function is not likely a consequence of TlyA-mediated methylations of the ribosome) [Monshupanee 2013]; malfunction (loss-of-function mutations in rRNA methylase TlyA or point mutations in 16S rRNA, in particular the A1408G mutation. Both of these alterations result in resistance by reducing drug binding to the ribosome. Alterations of tlyA gene expression affect both antibiotic drug susceptibility and fitness cost of drug resistance. In particular, the common resistance mutation A1408G is accompanied by a physiological change that involves increased expression of the tlyA gene. This gene encodes an enzyme that methylates neighboring 16S rRNA position C1409, and as a result of increased TlyA expression the fitness cost of the A1408G mutation is significantly reduced) [Freihofer 2016]; metabolism (antibiotic resistance mechanisms frequently confer a fitness cost, and these costs can be genetically ameliorated by intra- or extragenic second-site mutations, often without loss of resistance. Another mechanism by which the fitness cost of antibiotic resistance can be reduced is via a regulatory response where the deleterious effect of the resistance mechanism is lowered by a physiological alteration that buffers the mutational effect. In mycobacteria, resistance to the clinically used tuberactinomycin antibiotic capreomycin involves loss-of-function mutations in rRNA methylase TlyA or point mutations in 16S rRNA, in particular the A1408G mutation. Both of these alterations result in resistance by reducing drug binding to the ribosome. In mycobacteria, this nonmutational mechanism (i.e. gene regulatory) can restore fitness to genetically resistant bacteria. Incubation with capreomycin during bacterial growth results in a reduced post-transcriptional modification of rRNA at TlyA-dependent sites (1409 in 16S and 1920 in 23S), cf. EC 2.1.1.226) [Freihofer 2016]
Function in Mycobacterium tuberculosis: physiological function (TlyA methylase modifies the rRNA position 1409, reducing the cost of the A1408G mutation while concomitantly also reducing the antibiotic resistance level, e.g. against capreomycin and viomycin. In response to capreomycin, cells downregulate TlyA-mediated methylation of 16S and 23S rRNA resulting in decreased drug susceptibility. Increased TlyA expression reduces resistance in the A1408G mutant and concomitantly increases fitness) [Freihofer 2016]
Expression in Mycobacterium tuberculosis: down-regulated (in response to capreomycin, cells downregulate TlyA-mediated methylation of 16S and 23S (cf. EC 2.1.1.226) rRNA resulting in decreased drug susceptibility. Incubation with capreomycin during bacterial growth results in a reduced post-transcriptional modification of rRNA at TlyA-dependent sites (1409 in 16S and 1920 in 23S)) [Freihofer 2016]; up-regulated (the common resistance mutation A1408G is accompanied by a physiological change that involves increased expression of the tlyA gene) [Freihofer 2016]
Localisation in Mycobacterium tuberculosis: ribosome [Freihofer 2016]
Variants in Mycobacterium tuberculosis: generation of a tlyA deletion mutant [Freihofer 2016]
pH optimum in Mycobacterium tuberculosis: 7.5 (assay at) [Monshupanee 2012]
Temperature optimum in Mycobacterium tuberculosis: 37 °C (assay at with Mycobacterium smegmatis ribosomal substrates) [Monshupanee 2012]; 50 °C (assay at with Thermus thermophilus ribosomal substrates) [Monshupanee 2012]
Cloning in Mycobacterium tuberculosis: expression of recombinant tlyA in Escherichia coli markedly increases susceptibility to the drugs capreomycin and viomycin [Johansen 2006]; gene tlyA, DNA and amino acid sequence determination, analysis and comparison, expression in Escherichia coli strain DH1 [Monshupanee 2012]; gene tlyA, recombinant expression of C-terminally His-tagged enzyme in Escherichia coli [Monshupanee 2013]
Purification in Mycobacterium tuberculosis: recombinant C-terminally His-tagged enzyme from Escherichia coli [Monshupanee 2013]
Names used in Mycobacterium tuberculosis: TlyA [Maus 2005, Johansen 2006, Monshupanee 2012, Monshupanee 2013, Freihofer 2016]; TlyAII [Monshupanee 2012]; 2'-O-methyltransferase [Monshupanee 2013]; see also EC 2.1.1.226 [Freihofer 2016]; rRNA methylase [Freihofer 2016]; rRNA methylase TlyA [Freihofer 2016]

Protein in Mycolicibacterium smegmatis: MSMEG_3751 (A0QYR0) (gene tlyA) [Monshupanee 2012]
Substrates and products in Mycolicibacterium smegmatis: the TlyAII modifies C1409 in Escherichia coli 30S subunits, and activity at this site on 16S rRNA and 70S ribosomes is negligible [Monshupanee 2012]; S-adenosyl-L-methionine + cytidine1409 in 30S rRNA -> S-adenosyl-L-homocysteine + 2'-O-methylcytidine1409 in 30S rRNA [Monshupanee 2012]
Cofactors in Mycolicibacterium smegmatis: S-adenosyl-L-methionine [Monshupanee 2012]
Metals and ions in Mycolicibacterium smegmatis: Mg2+ (required) [Monshupanee 2012]
Function in Mycolicibacterium smegmatis: evolution (TlyA orthologues occur in diverse bacteria and fall into two distinct groups. One group, termed TlyAI, has shorter N- and C-termini and methylates only C1920. The second group, TlyAII, includes the mycobacterial enzyme, and these longer orthologues methylate at both C1409 and C1920 (c.f. EC 2.1.1.226)) [Monshupanee 2012]; malfunction (inactivation of TlyA and loss of its activity confer resistance to capreomycin and viomycin) [Monshupanee 2012]; the cyclic peptide antibiotics capreomycin and viomycin bind on the ribosomal S70 subunit interface close to nucleotides C1409 in 16S rRNA and C1920 in 23S rRNA [Monshupanee 2012]
pH optimum in Mycolicibacterium smegmatis: 7.5 (assay at) [Monshupanee 2012]
Temperature optimum in Mycolicibacterium smegmatis: 37 °C (assay at with Mycobacterium smegmatis ribosomal substrates) [Monshupanee 2012]; 50 °C (assay at with Thermus thermophilus ribosomal substrates) [Monshupanee 2012]
Cloning in Mycolicibacterium smegmatis: gene tlyA, DNA and amino acid sequence determination, analysis and comparison, expression in Escherichia coli strain DH1 [Monshupanee 2012]
Names used in Mycolicibacterium smegmatis: TlyA [Monshupanee 2012]; TlyAII [Monshupanee 2012]

Protein in Geobacillus stearothermophilus / Streptomyces coelicolor: gene tlyA [Monshupanee 2012]
Natural substrates and products in Geobacillus stearothermophilus / Streptomyces coelicolor: S-adenosyl-L-methionine + cytidine1409 in 16S rRNA -> S-adenosyl-L-homocysteine + 2'-O-methylcytidine1409 in 16S rRNA [Monshupanee 2012]
Cofactors in Geobacillus stearothermophilus / Streptomyces coelicolor: S-adenosyl-L-methionine [Monshupanee 2012]
Metals and ions in Geobacillus stearothermophilus / Streptomyces coelicolor: Mg2+ (required) [Monshupanee 2012]
Function in Geobacillus stearothermophilus / Streptomyces coelicolor: evolution (TlyA orthologues occur in diverse bacteria and fall into two distinct groups. One group, termed TlyAI, has shorter N- and C-termini and methylates only C1920. The second group, TlyAII, includes the mycobacterial enzyme, and these longer orthologues methylate at both C1409 and C1920 (c.f. EC 2.1.1.226)) [Monshupanee 2012]; malfunction (inactivation of TlyA and loss of its activity confer resistance to capreomycin and viomycin) [Monshupanee 2012]; the cyclic peptide antibiotics capreomycin and viomycin bind on the ribosomal S70 subunit interface close to nucleotides C1409 in 16S rRNA and C1920 in 23S rRNA [Monshupanee 2012]
pH optimum in Geobacillus stearothermophilus / Streptomyces coelicolor: 7.5 (assay at) [Monshupanee 2012]
Temperature optimum in Geobacillus stearothermophilus / Streptomyces coelicolor: 37 °C (assay at with Mycobacterium smegmatis ribosomal substrates) [Monshupanee 2012]; 50 °C (assay at with Thermus thermophilus ribosomal substrates) [Monshupanee 2012]
Cloning in Geobacillus stearothermophilus / Streptomyces coelicolor: gene tlyA, DNA and amino acid sequence determination, analysis and comparison, expression in Escherichia coli strain DH1 [Monshupanee 2012]
Names used in Geobacillus stearothermophilus / Streptomyces coelicolor: TlyA [Monshupanee 2012]; TlyAII [Monshupanee 2012]

Protein in Mycobacterium tuberculosis H37Rv: gene tlyA [Monshupanee 2012]; tlyA (P9WJ63) (gene tlyA) [Monshupanee 2013]; tlyA (P9WJ63) [Freihofer 2016]
Natural substrates and products in Mycobacterium tuberculosis H37Rv: S-adenosyl-L-methionine + cytidine1409 in 16S rRNA -> S-adenosyl-L-homocysteine + 2'-O-methylcytidine1409 in 16S rRNA [Monshupanee 2012, Freihofer 2016]; the 2'-O-methyltransferase TlyA from Mycobacterium tuberculosis methylates both nucleotide C1409 of 16S rRNA and C1920 of 23S rRNA, EC 2.1.1.226 [Monshupanee 2013]
Substrates and products in Mycobacterium tuberculosis H37Rv: the recombinant enzyme poorly modifies the nucleotide C1409 in vitro in all Escherichia coli ribosomal substrates evaluated: 16S rRNA, 30S ribosomal subunits, and 70S ribosomes [Monshupanee 2013]; the bifunctional enzyme exhibits the activities of EC 2.1.1.226 and EC 2.1.1.227 [Freihofer 2016]

Protein in Mycolicibacterium smegmatis mc(2)155: MSMEG_3751 (A0QYR0) (gene tlyA) [Monshupanee 2012]
Substrates and products in Mycolicibacterium smegmatis mc(2)155: the TlyAII modifies C1409 in Escherichia coli 30S subunits, and activity at this site on 16S rRNA and 70S ribosomes is negligible [Monshupanee 2012]; S-adenosyl-L-methionine + cytidine1409 in 30S rRNA -> S-adenosyl-L-homocysteine + 2'-O-methylcytidine1409 in 30S rRNA [Monshupanee 2012]

Protein in no activity in Escherichia coli: studied in [Monshupanee 2012]

References:
[Maus 2005] Maus, C.E.; Plikaytis, B.B.; Shinnick, T.M. Mutation of tlyA confers capreomycin resistance in Mycobacterium tuberculosis (2005), Antimicrob. Agents Chemother., 49, 571-577.
[Johansen 2006] Johansen, S.K.; Maus, C.E.; Plikaytis, B.B.; Douthwaite, S. Capreomycin binds across the ribosomal subunit interface using tlyA-encoded 2'-O-methylations in 16S and 23S rRNAs (2006), Mol. Cell, 23, 173-182.
[Monshupanee 2012] Monshupanee, T.; Johansen, S.K.; Dahlberg, A.E.; Douthwaite, S. Capreomycin susceptibility is increased by TlyA-directed 2-O-methylation on both ribosomal subunits (2012), Mol. Microbiol., 85, 1194-1203.
[Monshupanee 2013] Monshupanee, T. Increased bacterial hemolytic activity is conferred by expression of TlyA methyltransferase but not by its 2'-O-methylation of the ribosome (2013), Curr. Microbiol., 67, 61-68.
[Freihofer 2016] Freihofer, P.; Akbergenov, R.; Teo, Y.; Juskeviciene, R.; Andersson, D.; Boettger, E. Nonmutational compensation of the fitness cost of antibiotic resistance in mycobacteria by overexpression of tlyA rRNA methylase (2016), RNA, 22, 1836-1843 .